Pathway: L-histidine biosynthesis
Organism: Nitratidesulfovibrio vulgaris (strain DP4) (Desulfovibrio vulgaris)

Class: Amino-acid biosynthesis

Sub-pathway: L-histidine from 5-phospho-alpha-D-ribose 1-diphosphate
Step 1 of 9: ATP phosphoribosyltransferase, gene hisG (Dvul_2849), UniProt A1VHE4, EC 2.4.2.17
  1-(5-phospho-beta-D-ribosyl)-ATP + diphosphate = 5-phospho-alpha-D-ribose 1-diphosphate + ATP [RHEA:18473]
  Cofactors: Mg(2+)
  Regulation: Feedback inhibited by histidine.
  Location: Cytoplasm
  Evidence for the pathway: by sequence model
Step 3 of 9: Phosphoribosyl-AMP cyclohydrolase, gene hisI (Dvul_2850), UniProt A1VHE5, EC 3.5.4.19
  1-(5-phospho-beta-D-ribosyl)-5'-AMP + H2O = 1-(5-phospho-beta-D-ribosyl)-5-[(5-phospho-beta-D-ribosylamino)methylideneamino]imidazole-4-carboxamide [RHEA:20049]
  Cofactors: Mg(2+), Zn(2+)
  Location: Cytoplasm
  Evidence for the pathway: by sequence model
Step 4 of 9: 1-(5-phosphoribosyl)-5-[(5-phosphoribosylamino)methylideneamino] imidazole-4-carboxamide isomerase, gene hisA (Dvul_1955), UniProt A1VEV5, EC 5.3.1.16
  1-(5-phospho-beta-D-ribosyl)-5-[(5-phospho-beta-D-ribosylamino)methylideneamino]imidazole-4-carboxamide = 5-[(5-phospho-1-deoxy-D-ribulos-1-ylimino)methylamino]-1-(5-phospho-beta-D-ribosyl)imidazole-4-carboxamide [RHEA:15469]
  Location: Cytoplasm
  Evidence for the pathway: by sequence model
Step 5 of 9: Imidazole glycerol phosphate synthase subunit HisF, gene hisF (Dvul_2694), UniProt A1VGY9, EC 4.3.2.10
  5-[(5-phospho-1-deoxy-D-ribulos-1-ylimino)methylamino]-1-(5-phospho-beta-D-ribosyl)imidazole-4-carboxamide + L-glutamine = D-erythro-1-(imidazol-4-yl)glycerol 3-phosphate + 5-amino-1-(5-phospho-beta-D-ribosyl)imidazole-4-carboxamide + L-glutamate + H(+) [RHEA:24793]
  Location: Cytoplasm
  Function: IGPS catalyzes the conversion of PRFAR and glutamine to IGP, AICAR and glutamate. The HisF subunit catalyzes the cyclization activity that produces IGP and AICAR from PRFAR using the ammonia provided by the HisH subunit.
  Evidence for the pathway: by sequence model
Step 5 of 9: Imidazole glycerol phosphate synthase subunit HisH, gene hisH (Dvul_2695), UniProt A1VGZ0, EC 4.3.2.10, 3.5.1.2
  5-[(5-phospho-1-deoxy-D-ribulos-1-ylimino)methylamino]-1-(5-phospho-beta-D-ribosyl)imidazole-4-carboxamide + L-glutamine = D-erythro-1-(imidazol-4-yl)glycerol 3-phosphate + 5-amino-1-(5-phospho-beta-D-ribosyl)imidazole-4-carboxamide + L-glutamate + H(+) [RHEA:24793]
  L-glutamine + H2O = L-glutamate + NH4(+) [RHEA:15889]
  Location: Cytoplasm
  Evidence for the pathway: by sequence model
Step 6 of 9: Imidazoleglycerol-phosphate dehydratase, gene hisB (Dvul_1953), UniProt A1VEV3, EC 4.2.1.19
  D-erythro-1-(imidazol-4-yl)glycerol 3-phosphate = 3-(imidazol-4-yl)-2-oxopropyl phosphate + H2O [RHEA:11040]
  Location: Cytoplasm
  Evidence for the pathway: by sequence model
Step 7 of 9: Histidinol-phosphate aminotransferase, gene hisC (Dvul_1964), UniProt A1VEW4, EC 2.6.1.9
  L-histidinol phosphate + 2-oxoglutarate = 3-(imidazol-4-yl)-2-oxopropyl phosphate + L-glutamate [RHEA:23744]
  Cofactors: pyridoxal 5'-phosphate
  Evidence for the pathway: by sequence model
